Koduru2022 - Lactobacillus fermentum ATCC 14931 (BioModels MODEL2210190004): Oxidative phosphorylation
Organism: Limosilactobacillus fermentum ATCC 14931
6 reactions and 15 genes.

1. ATP hydrolase (ATPH), EC 3.6.1.15
   ATP + H2O => ADP + H+ + Phosphate  (cytoplasm)
   Genes: COBRAProtein113

2. ATP synthase (three protons for one ATP) (F1ATPASE), EC 3.6.3.14
   ADP [cytoplasm] + 3 H+ [extracellular] + Phosphate [cytoplasm] <=> ATP [cytoplasm] + H2O [cytoplasm] + 2 H+ [cytoplasm]
   Genes: COBRAProtein122 and COBRAProtein121 and COBRAProtein120 and COBRAProtein119 and COBRAProtein118 and COBRAProtein117 and COBRAProtein116 and COBRAProtein115

3. cytochrome bd-type quinol oxidase, subunit 1 (CYTBD), EC 1.10.3.11
   O2 + 2 ubq8h2 => 2 H2O + 2 ubq8  (cytoplasm)
   Genes: COBRAProtein157 and COBRAProtein156 Closed in the default model.

4. Quinone reductase (QRr), EC 1.6.5.5
   H+ + NADPH + ubq8 <=> NADP+ + ubq8h2  (cytoplasm)
   Genes: COBRAProtein358

5. menaquinol oxidase (7:1 protons) (CYTBD2), EC 1.10.3.11
   2 H+ [cytoplasm] + Menaquinol 7 [cytoplasm] + 0.5 O2 [cytoplasm] => H2O [cytoplasm] + 2 H+ [extracellular] + Menaquinone 7 [cytoplasm]
   Genes: COBRAProtein156 and COBRAProtein157 and COBRAProtein158 and COBRAProtein159 Closed in the default model.

6. NADH dehydrogenase (Menaquinone 7 & no proton) (NADH7), EC 1.6.5.3
   H+ + Menaquinone 7 + NADH => Menaquinol 7 + NAD+  (cytoplasm)
   Genes: COBRAProtein353

Genes: COBRAProtein113, COBRAProtein122, COBRAProtein121, COBRAProtein120, COBRAProtein119, COBRAProtein118, COBRAProtein117, COBRAProtein116, COBRAProtein115, COBRAProtein157, COBRAProtein156, COBRAProtein158, COBRAProtein159, COBRAProtein353, COBRAProtein358